Curated chemical-gene interactions, Comparative Toxicogenomics Database
Organism: organism not stated

The compound results in decreased activity of protein:
- CYP2C8 (PMID 16670899)

Interactions in context:
- the compound binds to and results in decreased activity of CYSLTR1 protein (PMID 9934474)

Compound: zafirlukast (MeSH C062735)
